Type: chemical
Organism: Homo sapiens

Targets:
[this chemical] down-regulates PDE4B by chemical inhibition. Other

Regulator: GSK256066
Identifier: CID:9827968